Genetic pathomechanisms of FSHD types 1 and 2
Early-Onset Infantile Facioscapulohumeral Muscular Dystrophy: A Timely Review. Tai-Heng Chen, et al. Int J Mol Sci. 2020 Oct;21(20):7783. PMC7589635, F1

The genetic pathomechanisms of FSHD types 1 and 2. Normal individuals have 11 to more than 100 repeats (50–300 kb) of D4Z4 repeats on the sub-telomeric region of chromosome 4q35, whereas individuals with FSHD1 have a deletion of the array to 10 or fewer D4Z4 units (<39 kb). Contraction of D4Z4 repeats with the presence of a permissive 4qA haplotype or allele containing a polyadenylation signal (PAS, green box) then disrupts CpG methylation (hypomethylation), leading to chromatin relaxation at the array and allowing for the expression of a toxic transcription factor, DUX4 (double homeobox 4). Additionally, the DUX4 retrogene within the D4Z4 unit lacks a stabilizing PAS but can use an additional exon immediately distal to the repeat that contains a polyadenylation signal (DUX4-PAS). In FSHD2, mutation of methylase-related genes, SMCHD1 or DNMT3B, also causes hypomethylation of D4Z4 chromatin structure, resulting in DUX4 expression. There are several potential mechanisms of DUX4 involving in FSHD pathogenies. DUX4 has been implicated as being involved in apoptosis, myogenesis, epigenetic regulation, and regulatory signaling pathways in skeletal muscle and extramuscular tissues, including retinal vessels (Wnt/β-catenin pathway) and auditory cells (JNK pathway) [,,]. Picture modified from Lek et al. 2015 [] and Lim et al. 2020 [].

Text mining of the figure suggests these Homo sapiens genes: SMCHD1, DNMT3B, DUX4
